iCN718: Glutamate metabolism
Organism: Acinetobacter baumannii AYE
7 reactions and 13 genes.

reaction | equation | compartment | EC | gene rule | PMID
Glutamyl-tRNA synthetase | ATP C10H12N5O13P3 + L-Glutamate + TRNA (Glu) => AMP C10H12N5O7P + L-Glutamyl-tRNA(Glu) + Diphosphate | cytosol | 6.1.1.17, 6.1.1.24 | ABAYE_RS01925 | -
Glutamine synthetase | ATP C10H12N5O13P3 + L-Glutamate + Ammonium => ADP C10H12N5O10P2 + L-Glutamine + H+ + Phosphate | cytosol | 6.3.1.2 | ABAYE_RS06065 or ABAYE_RS07520 | -
Carbamoyl-phosphate synthase (glutamine-hydrolysing) | 2 ATP C10H12N5O13P3 + L-Glutamine + H2O + Bicarbonate => 2 ADP C10H12N5O10P2 + Carbamoyl phosphate + L-Glutamate + 2 H+ + Phosphate | cytosol | 6.3.5.5 | carB and ABAYE_RS04535 | -
Glutamyl-tRNA(Gln) amidotransferase | ATP C10H12N5O13P3 + L-Glutamine + L-Glutamyl-tRNA(Gln) + H2O <=> ADP C10H12N5O10P2 + L-Glutaminyl-tRNA(Gln) + L-Glutamate + H+ + Phosphate | cytosol | 6.3.5.7 | gatB and ABAYE_RS04050 and ABAYE_RS04055 | -
Glutaminyl-tRNA synthetase | ATP C10H12N5O13P3 + L-Glutamine + TRNA(Gln) => AMP C10H12N5O7P + L-Glutaminyl-tRNA(Gln) + Diphosphate | cytosol | 6.1.1.18 | ABAYE_RS07660 | -
Glutaminase | L-Glutamine + H2O => L-Glutamate + Ammonium | cytosol | 6.3.5.2, 4.3.3.6, 6.3.5.5, 1.4.7.1, 6.3.5.4, 3.5.1.2, 6.3.4.2, 1.4.1.13, 3.5.1.38 | ABAYE_RS14125 or ABAYE_RS11115 | -
Glutamate synthase  NADH2 | 2-Oxoglutarate + L-Glutamine + H+ + Nicotinamide adenine dinucleotide - reduced => 2 L-Glutamate + Nicotinamide adenine dinucleotide | cytosol | 1.4.1.14 | ABAYE_RS02025 and ABAYE_RS02030 | -

Genes: ABAYE_RS01925, ABAYE_RS06065, ABAYE_RS07520, carB, ABAYE_RS04535, ABAYE_RS07660, ABAYE_RS14125, ABAYE_RS11115, gatB, ABAYE_RS04050, ABAYE_RS04055, ABAYE_RS02025, ABAYE_RS02030